Pathway: CTP biosynthesis via salvage pathway
Organism: Yersinia pseudotuberculosis serotype IB (strain PB1/+)

Class: Pyrimidine metabolism

Sub-pathway: CTP from cytidine
Step 1 of 3: Uridine kinase, gene udk (YPTS_1646), UniProt B2JZK5, EC 2.7.1.48
  uridine + ATP = UMP + ADP + H(+) [RHEA:16825]
  cytidine + ATP = CMP + ADP + H(+) [RHEA:24674]
  Location: Cytoplasm
  Evidence for the pathway: by sequence model
